# MAPK8IP1
Organism: Homo sapiens

Complexes listed under this subunit:
- MAPK10, MAPK8IP1 [PDB; PDB:4h39, PDB:3ptg, PDB:3oxi]
- DCDC2-MAPK8IP1 complex: DCDC2, MAPK8IP1 [CORUM; PMID 25557784]
- MAPK8IP1 x4 [PDB; PDB:7nym, PDB:7nyo, PDB:7nyn, PDB:7nzb, PDB:7nyl, PDB:7nyk]
- JIP1-JIP2 complex: MAPK8IP2 x3, MAPK8IP1 [CORUM, PDB, hu.MAP2; PMID 28638935; PDB:8rpp]